Organism: Homo sapiens
Source: miRTarBase
Content: experimentally tested microRNA to target interactions; genes are those of the organism named

Weak evidence from HITS-CLIP, PMID 19536157 (4):
BLVRA, CCDC106, FSTL3, SYT13

Weak evidence from HITS-CLIP, PMID 22927820 (1):
- PKD1 (polycystin 1, transient receptor potential channel interacting)

Weak evidence from HITS-CLIP, PMID 23313552 (5):
ABHD14A-ACY1 ATP1B3 ACY1 TMEM192 ARID5B

Weak evidence from HITS-CLIP, PMID 23824327 (2):
- CCDC121 (coiled-coil domain containing 121)
- MGAT5 (alpha-1,6-mannosylglycoprotein 6-beta-N-acetylglucosaminyltransferase)

Weak evidence from HITS-CLIP, PMID 24906430 (1):
- HS6ST3 (heparan sulfate 6-O-sulfotransferase 3)

Weak evidence from HITS-CLIP, PMID 28735896 (1):
ZBTB34

Weak evidence from PAR-CLIP, PMID 20371350 (4):
LIPG, TMCC1, SOX4, ARHGDIA

Weak evidence from PAR-CLIP, PMID 21572407 (3):
- PPIL1 (peptidylprolyl isomerase like 1)
- HBP1 (HMG-box transcription factor 1)
- RAF1 (Raf-1 proto-oncogene, serine/threonine kinase)

Weak evidence from PAR-CLIP, PMID 22012620 (2):
- ZNF563 (zinc finger protein 563)
- MTFR1L (mitochondrial fission regulator 1 like)

Weak evidence from PAR-CLIP, PMID 23446348 (7):
ACTG1, ANKRD52, CALM3, HOXB6, MED28, OGT, SRM

Weak evidence from PAR-CLIP, PMID 23592263 (39):
- ADISSP (adipose secreted signaling protein)
- B4GALNT4 (beta-1,4-N-acetyl-galactosaminyltransferase 4)
- CAMK2A (calcium/calmodulin dependent protein kinase II alpha)
- CAPN15 (calpain 15)
- CTDNEP1 (CTD nuclear envelope phosphatase 1)
- GPRIN1 (G protein regulated inducer of neurite outgrowth 1)
- HIVEP3 (HIVEP zinc finger 3)
- KLHL38 (kelch like family member 38)
- KRT80 (keratin 80)
- MBD6 (methyl-CpG binding domain protein 6)
- MDM4 (MDM4 regulator of p53)
- MKNK2 (MAPK interacting serine/threonine kinase 2)
- MNT (MAX network transcriptional repressor)
- MSANTD3 (Myb/SANT DNA binding domain containing 3)
- MTRF1L (mitochondrial translation release factor 1 like)
- NAV1 (neuron navigator 1)
- NOS1AP (nitric oxide synthase 1 adaptor protein)
- NPTXR (neuronal pentraxin receptor)
- PAX2 (paired box 2)
- PEDS1 (plasmanylethanolamine desaturase 1)
- PEDS1-UBE2V1 (PEDS1-UBE2V1 readthrough)
- PGAM4 (phosphoglycerate mutase family member 4)
- PHF12 (PHD finger protein 12)
- PSMD11 (proteasome 26S subunit, non-ATPase 11)
- SLC29A1 (solute carrier family 29 member 1 (Augustine blood group))
- SLC4A2 (solute carrier family 4 member 2)
- SREBF2 (sterol regulatory element binding transcription factor 2)
- STMP1 (short transmembrane mitochondrial protein 1)
- STRN4 (striatin 4)
- TMEM91 (transmembrane protein 91)
- TMPRSS5 (transmembrane serine protease 5)
- TUBB2A (tubulin beta 2A class IIa)
- U2AF2 (U2 small nuclear RNA auxiliary factor 2)
- UBE2V1 (ubiquitin conjugating enzyme E2 V1)
- UBQLN4 (ubiquilin 4)
- URM1 (ubiquitin related modifier 1)
- UST (uronyl 2-sulfotransferase)
- WIPF2 (WAS/WASL interacting protein family member 2)
- ZC3HAV1L (ZC3HAV1 like)

Weak evidence from PAR-CLIP, PMID 23708386 (1):
- MEF2D (myocyte enhancer factor 2D)

Weak evidence from PAR-CLIP, PMID 24398324 (2):
NSD1 SPATA2

Weak evidence from PAR-CLIP, PMID 26701625 (28):
- NLGN2 (neuroligin 2)
- TUBB (tubulin beta class I)
- RNF187 (ring finger protein 187)
- NIBAN2 (niban apoptosis regulator 2)
- PRAG1 (PEAK1 related, kinase-activating pseudokinase 1)
- MAFK (MAF bZIP transcription factor K)
- SZRD1 (SUZ RNA binding domain containing 1)
- MYH9 (myosin heavy chain 9)
- LASP1 (LIM and SH3 protein 1)
- HSP90AB1 (heat shock protein 90 alpha family class B member 1)
- ASB16 (ankyrin repeat and SOCS box containing 16)
- AGAP1 (ArfGAP with GTPase domain, ankyrin repeat and PH domain 1)
- RHBDF2 (rhomboid 5 homolog 2)
- KMT2B (lysine methyltransferase 2B)
- PGAM1 (phosphoglycerate mutase 1)
- SFN (stratifin)
- PEA15 (proliferation and apoptosis adaptor protein 15)
- NFIC (nuclear factor I C)
- MIDN (midnolin)
- RBM20 (RNA binding motif protein 20)
- CEBPB (CCAAT enhancer binding protein beta)
- POLL (DNA polymerase lambda)
- NACC1 (nucleus accumbens associated 1)
- STIP1 (stress induced phosphoprotein 1)
- RPL7L1 (ribosomal protein L7 like 1)
- ELFN2 (extracellular leucine rich repeat and fibronectin type III domain containing 2)
- AHDC1 (AT-hook DNA binding motif containing 1)
- CHD3 (chromodomain helicase DNA binding protein 3)

Weak evidence from PAR-CLIP, PMID 27292025 (5):
- ATP6V1E1 (ATPase H+ transporting V1 subunit E1)
- CRCP (CGRP receptor component)
- IL31RA (interleukin 31 receptor A)
- MFGE8 (milk fat globule EGF and factor V/VIII domain containing)
- TPRA1 (transmembrane protein adipocyte associated 1)

microRNA: hsa-miR-4688
